EC 3.8.1.5: haloalkane dehalogenase (BRENDA) (part 3 of 9)
Reaction: 1-Haloalkane + H2O = a primary alcohol + halide
Variants in Rhodococcus rhodochrous: F168W/A172L/Y176G (site-directed mutagenesis, the mutant shows increased enantioselectivity with substrate TCP compared to the wild-type enzyme, 1,2,3-trichloropropane is docked in the active site in a configuration that leads to (R)-2,3-dichloropropan-1-ol formation) [van Leeuwen 2012]; I135F/C176Y/V245F/L246I/Y273F (structural modeling of the mutant compared to the wild-type DhaA31 using the wild-type crystal structure) [van Leeuwen 2012]; library screening for mutants with altered enantioselectivity with substrate 1,2,3-trichloropropane compared to DhaA31 wild-type, overview [van Leeuwen 2012]; D106A (site-directed mutagenesis, inactive mutant) [Fibinger 2015]; D106A/H272A (site-directed mutagenesis, inactive mutant) [Fibinger 2015]; H271A (site-directed mutagenesis, inactive mutant) [Fibinger 2015]; development and evaluation of a high-throughput system to select active haloalkane dehalogenase variants from a large mutant library, enrichment of the active wild-type enzyme in contrast to the inactive variants is about 340fold. Three saturation libraries, with a size of more than 106 cells, based on inactive variants of the haloalkane dehalogenases DhaA are successfully screened to retrieve active enzymes [Fibinger 2015]; I135F/C176Y/V245F/L246I/Y273F (four out of five mutations are located in the tunnels and introduce bulkier residues, which narrowed the p1 and p2 tunnels leading to its active site. The mutant enzyme has higher activity toward 1,2,3-trichloropropane than the wild-type, with enhancements of 32fold on the catalytic constant kcat and 26fold on the catalytic efficiency (kcat/Km). The carbon-halogen bond is the rate-limiting step in the wild-type. This step is enhanced in DhaA31 due to a significantly higher number of reactive configurations of the substrate and a decrease of the energy barrier to the SN2 reaction. C176Y and V245F are identified as the key mutations responsible for most of those improvements. The release of the alcohol product is the rate-limiting step in the mutant enzyme primarily due to the C176Y mutation. Mutational dissection of the mutant and kinetic analysis of the intermediate mutants confirm the theoretical observations) [Marques 2017]
Subunits in Rhodococcus rhodochrous: the enzyme is composed of a main domain and a cap domain, with a catalytic pentad located between these domains [van Leeuwen 2012]; x * 35000, SDS-PAGE [Zhao 2017]
Molecular weight in Rhodococcus rhodochrous: 35000 Da (SDS-PAGE) [Zhao 2017]
pH optimum in Rhodococcus rhodochrous: 9.4 (assay at) [Bosma 2003]; 8.6 (assay at) [Koudelakova 2011]; 8.2 (assay at) [Westerbeek 2012]
Temperature optimum in Rhodococcus rhodochrous: 30 °C (assay at) [Bosma 2003, Westerbeek 2012]; 37 °C (assay at) [Koudelakova 2011]
pH stability in Rhodococcus rhodochrous: 3 (immobilized enzyme shows 25.9% remaining activity at pH 3.0) [Zheng 2019]; 3-9 (multi-PEGylated enzyme with the thiosuccinimido butylamine linker and mono-PEGylated enzyme with the thiosuccinimido butylamine linker show the remaining activities comparable to wild-type enzyme) [Zhao 2017]
Thermal stability in Rhodococcus rhodochrous: 23 °C (immobilized enzyme shows 51.8% at room temperature for 30 days) [Zheng 2019]; PEGylation with the thiosuccinimido butylamine linker significantly increases the thermal stability of the enzyme [Zhao 2017]
Stability in Rhodococcus rhodochrous: immobilized enzyme exhibits a high stability in the extreme environmental conditions. The enzyme (DhaA) suffers from poor environmental stability and difficult recovery, which significantly increase the cost of DhaA. An effective enzyme immobilization strategy is developed to overcome the disadvantages of DhaA. DhaA is physically absorbed with amine-functionalized meso-cellular foam. The MCF-absorbed enzyme is intermolecularly crosslinked with 8-arm PEG N-hydroxysuccinimide ester and then PEGylated by maleimide-thiol chemistry [Zheng 2019]; enzyme PEGylated with the thiosuccinimido butylamine linker shows the maximum resistance to high ionic strength (1 M NaCl) [Zhao 2017]; PEGylation with the thiosuccinimido butylamine linker significantly increases the stability of the enzyme [Zhao 2017]
Organic solvents in Rhodococcus rhodochrous: DMSO (the enzyme retains activity) [Koudelakova 2013]; Ethylene glycol (the enzyme retains activity) [Koudelakova 2013]; analysis of organic solvent stability of the enzyme, effects of co-solvents in enzyme assays, overview. Ethyene glycol and 1,4-dioxane have a positive effect on enantioselectivity of the enzyme [Koudelakova 2013]; tetrahydrofuran (high inactivation rate) [Koudelakova 2013]; dimethyl sulfoxide (immobilized enzyme shows 99.8% remaining activity in 40% (v/v) dimethylsulfoxide for 5 h) [Zheng 2019]; urea (immobilized enzyme shows 87.3% remaining activity in 3 M urea solution for 1 h) [Zheng 2019]; DMSO (the remaining activity of wild-type enzyme (DhaA) is 15.4% in 40% (v/v) DMSO solution at 37 °C. The remaining activity of the enzyme mono-PEGylated with the thiosuccinimido butylamine linker is 37.4% and the remaining activity of the enzyme multi-PEGylated enzyme with the thiosuccinimido butylamine linker is 48.5%) [Zhao 2017]
Crystal structure in Rhodococcus rhodochrous: comparison of crystal structures of haloalkane dehalogenases by homology models [Damborsky 1999]; mutant enzymes C176Y, I135F, and I135F/C176Y are crystallized by sitting drop vapour diffusion method, using either 80 mM bicine pH 9.0, 8% (v/v) PEG 8000, and 80 mM MgCl2 or 25% (v/v) PEG 4000, 8% 2-propanol, and 100 mM sodium acetate [Stsiapanava 2008]; crystal structure determination and analysis, PDB ID 1CQW [Nagata 2015]
Cloning in Rhodococcus rhodochrous: multiple alignment of protein sequences of cloned haloalkane dehalogenases [Damborsky 1999]; expression in Escherichia coli [Bosma 2003]; expressed in Escherichia coli BL21 cells [Stsiapanava 2008]; mutant enzyme H272F is expressed in Escherichia coli BL21 cells [Jesenska 2009]; gene dhaA, phylogenetic analysis [Koudelakova 2011]; recombinant expression of His-tagged wild-type and mutant enzymes [van Leeuwen 2012]; recombinant expression as N-terminally His-tagged enzyme in Escherichia coli TOP10 [Westerbeek 2012]; gene dhaA, expression of a saturation mutagenesis library in Escherichia coli strain BL21(DE3) [Fibinger 2015]; phylogenetic analysis and tree [Nagata 2015]; expression in Escherichia coli BL21(DE3) [Zhao 2017]
Purification in Rhodococcus rhodochrous: recombinant enzyme from Escherichia coli [Bosma 2003]; HiTrap Ni-chelating affinity resin chromatography and Superdex 75 gel filtration [Stsiapanava 2008]; Ni-NTA column chromatography [Jesenska 2009]; recombinant His-tagged wild-type and mutant enzymes by nickel affinity chromatography [van Leeuwen 2012]; recombinant N-terminally His-tagged enzyme from Escherichia coli TOP10 by nickel affinity chromatography [Westerbeek 2012]
Application in Rhodococcus rhodochrous: agriculture (biocatalyzation and bioremediation of haloalkanes) [Damborsky 1999]; biotechnology (enzyme, covalently immobilized on a polyethylenimine impregnated gamma-alumina support with an optimal loading of 70-75 mg/g and a maximal loading of 156 mg/g, retains more than 40% of its maximal activity, unaltered pH dependency compared to the native enzyme, thermostability and resistance towards inactivation by organic solvents of the immobilized enzyme are improved by an order of magnitude) [Dravis 2001]; environmental protection (DhaA is capable of degrading 1,2,3-trichloropropane, TCP, an industrial waste product that is toxic, extremely recalcitrant to biodegradation, and expensive to dispose of by physical or chemical methods) [van Leeuwen 2012]; synthesis (DhaA produces reaction products (R)- and (S)-2,3-dichloropropan-1-ol, which can be converted to (S)- and (R)-epihydrins, valuable fine chemicals that find application in synthetic routes to several pharmaceutical and healthcare products) [van Leeuwen 2012]; synthesis (haloalkane dehalogenases can be used for the production of highly enantioenriched haloalcohols) [Westerbeek 2012]; synthesis (the enzyme might be useful for biocatalytic syntheses in industrial processes) [Koudelakova 2013]; environmental protection (DhaA displayed on the surface of Bacillus subtilis spores retains enzymatic activity, which suggests that it can be used effectively in applications including bioremediation of contaminated environments) [Wang 2019]
Names used in Rhodococcus rhodochrous: DhaA [Bosma 2003, Stsiapanava 2008, Jesenska 2009, Koudelakova 2011, van Leeuwen 2012, Westerbeek 2012, Fibinger 2015, Nagata 2015, Koudelakova 2013, Ang 2018, Wang 2019, Zheng 2019, Zhao 2017, Marques 2017]; HLD [Koudelakova 2011, Fibinger 2015, Nagata 2015, Koudelakova 2013, Ang 2018]; DhaA31 [van Leeuwen 2012, Westerbeek 2012]; metallo-haloalkane dehalogenase [Ang 2018]

Protein in Alcanivorax dieselolei: studied in [Nagata 2015]; B5T_00392 (K0CAI2) (gene dadB) [Li 2014]
Natural substrates and products in Alcanivorax dieselolei: 1-haloalkane + H2O -> a primary alcohol + halide [Li 2014]; enzyme DadB possesses broad substrate range and has the highest overall activity among the identified haloalkanes dehalogenases. The enzyme prefers brominated substrates, chlorinated alkenes, and the C2-C3 substrates, including the persistent pollutants of 1,2-dichloroethane, 1,2-dichloropropane and 1,2,3-trichloropropane, but displays no detectable activity toward long-chain haloalkanes such as 1-chlorohexadecane and 1-chlorooctadecane [Li 2014]
Substrates and products in Alcanivorax dieselolei: (bromomethyl)cyclohexane + H2O -> cyclohexylmethanol + bromide [Li 2014]; 1,2,3-tribromopropane + H2O -> 2,3-dibromopropanol + bromide [Li 2014]; 1,2,3-trichloropropane + H2O -> 2,3-dichloropropanol + chloride [Li 2014]; 1,2,3-trichloropropene + H2O -> 2,3-dichloropropenol + chloride [Li 2014]; 1,2-dibromo-3-chloropropane + H2O -> 2-bromo-3-chloropropanol + bromide [Li 2014]; 1,2-dibromoethane + H2O -> 2-bromoethanol + bromide [Li 2014]; 1,2-dibromopropane + H2O -> 2-bromopropanol + bromide [Li 2014]; 1,2-dichloroethane + H2O -> 2-chloroethanol + chloride [Li 2014]; 1,2-dichloropropane + H2O -> 2-chloropropanol + chloride [Li 2014]; 1,3-dibromopropane + H2O -> 3-bromopropanol + bromide [Li 2014]; 1,3-dichloropropane + H2O -> 3-chloropropanol + chloride [Li 2014]; 1,3-dichloropropene + H2O -> 3-chloropropenol + chloride [Li 2014]; 1,3-diiodopropane + H2O -> 3-iodopropanol + iodide [Li 2014]; 1,5-dichloropentane + H2O -> 5-chloropentanol + chloride [Li 2014]; 1-bromo-2-chloroethane + H2O -> 2-chloroethanol + bromide [Li 2014]; 1-bromo-3-chloropropane + H2O -> 3-chloropropanol + bromide [Li 2014]; 1-bromobutane + H2O -> 1-butanol + bromide [Li 2014]; 1-bromohexane + H2O -> 1-hexanol + bromide [Li 2014]; 1-chloro-2-(2-chloroethoxy)ethane + H2O -> 2-(2-chloroethoxy)ethanol + chloride [Li 2014]; 1-chloro-2-methylpropane + H2O -> 2-methylpropanol + chloride [Li 2014]; 1-chlorobutane + H2O -> 1-butanol + chloride [Li 2014]; 1-chlorodecane + H2O -> decanol + chloride [Li 2014]; 1-chlorododecane + H2O -> dodecanol + chloride [Li 2014]; 1-chlorohexane + H2O -> 1-hexanol + chloride [Li 2014]; 1-chlorooctane + H2O -> octanol + chloride [Li 2014]; 1-chlorotetradecane + H2O -> tetradecanol + chloride [Li 2014]; 1-iodobutane + H2O -> butanol + iodide [Li 2014]; 1-iodohexane + H2O -> hexanol + iodide [Li 2014]; 1-iodopropane + H2O -> propanol + iodide [Li 2014]; 2,3-dichloroprop-1-ene + H2O -> ? [Li 2014]; 3-chloro-2-methylprop-1-ene + H2O -> ? [Li 2014]; 4-bromobutyronitrile + H2O -> 4-hydroxybutyronitrile + bromide [Li 2014]; bromocyclohexane + H2O -> cyclohexanol + bromide [Li 2014]; chlorocyclopentane + H2O -> cyclopentanol + chloride [Li 2014]; dichloromethane + H2O -> ? [Li 2014]; the enzyme DadB prefers brominated substrates over than their chlorinated and iodinated counterparts, its activities against brominated C1-C4 substrates are generally 20 times higher than the corresponding chlorinated substrates. In the case of halogenated butane, the activities are 1-bromobutane > 1-iodobutane > 1-chlorobutane. For 1,3-dihalogenated propane, the activities are 1,3-dibromopropane > 1-chloro-3-bromopropane > 1,3-dichloropropane > 1,3-diiodopropane. The activity of enzyme DadB against chlorinated alkenes, such as 2,3-dichloroprop-1-ene, 3-chloro-2-methylprop-1-ene, 1,3-dichloropropene, and 1,2,3-trichloropropene, is higher than the corresponding chlorinated alkanes. Substrate specificity, overview. No activity with 2-iodobutane, chlorocyclohexane, 1-chlorohexadecane, 1-bromohexadecane, 1-chlorooctadecane, trichloromethane, 1-chloro-3-nitrobenzene, 4-bromodiphenyl ether, decabromodiphenyl, and trichloroacetic acid [Li 2014]
Activators (+) in Alcanivorax dieselolei: imidazole (imidazole buffers promote the enzyme activity) [Li 2014]
Inhibitors (-) in Alcanivorax dieselolei: 3-(morpholin-4-yl)propane-1-sulfonic acid (phosphate and MOPS buffers repress the enzyme activity) [Li 2014]; no activity in glycine buffers [Li 2014]; phosphate (phosphate and MOPS buffers repress the enzyme activity) [Li 2014]
KM in Alcanivorax dieselolei: steady-state kinetics [Li 2014]; 0.82 mM for 1,3-dibromopropane (pH 8.6, 37°C, recombinant enzyme) [Li 2014]; 4.88 mM for 1-Chlorobutane (pH 8.6, 37°C, recombinant enzyme) [Li 2014]; 8.47 mM for 4-bromobutyronitrile (pH 8.6, 37°C, recombinant enzyme) [Li 2014]; 8.7 mM for 1,2-Dibromoethane (pH 8.6, 37°C, recombinant enzyme) [Li 2014]; 11.33 mM for 3-chloro-2-methylprop-1-ene (pH 8.6, 37°C, recombinant enzyme) [Li 2014]; 15.06 mM for 2,3-dichloroprop-1-ene (pH 8.6, 37°C, recombinant enzyme) [Li 2014]
kcat in Alcanivorax dieselolei: 1.17 s-1 for 1-Chlorobutane (pH 8.6, 37°C, recombinant enzyme) [Li 2014]; 13.39 s-1 for 1,3-dibromopropane (pH 8.6, 37°C, recombinant enzyme) [Li 2014]; 17.95 s-1 for 1,2-Dibromoethane (pH 8.6, 37°C, recombinant enzyme) [Li 2014]; 20.06 s-1 for 2,3-dichloroprop-1-ene (pH 8.6, 37°C, recombinant enzyme) [Li 2014]; 30.8 s-1 for 4-bromobutyronitrile (pH 8.6, 37°C, recombinant enzyme) [Li 2014]; 34.26 s-1 for 3-chloro-2-methylprop-1-ene (pH 8.6, 37°C, recombinant enzyme) [Li 2014]
kcat/KM in Alcanivorax dieselolei: 0.24 mM-1 s-1 for 1-Chlorobutane (pH 8.6, 37°C, recombinant enzyme) [Li 2014]; 1.33 mM-1 s-1 for 2,3-dichloroprop-1-ene (pH 8.6, 37°C, recombinant enzyme) [Li 2014]; 2.06 mM-1 s-1 for 1,2-Dibromoethane (pH 8.6, 37°C, recombinant enzyme) [Li 2014]; 3.02 mM-1 s-1 for 3-chloro-2-methylprop-1-ene (pH 8.6, 37°C, recombinant enzyme) [Li 2014]; 3.64 mM-1 s-1 for 4-bromobutyronitrile (pH 8.6, 37°C, recombinant enzyme) [Li 2014]; 16.43 mM-1 s-1 for 1,3-dibromopropane (pH 8.6, 37°C, recombinant enzyme) [Li 2014]
Specific activity in Alcanivorax dieselolei: 0.012 µmol/min/mg (pH 8.6, 37°C, purified recombinant enzyme, substrate 1-chlorotetradecane) [Li 2014]; 0.018 µmol/min/mg (pH 8.6, 37°C, purified recombinant enzyme, substrate 1-chlorododecane) [Li 2014]; 0.024 µmol/min/mg (pH 8.6, 37°C, purified recombinant enzyme, substrate 1-chloro-2-methylpropane) [Li 2014]; 0.06 µmol/min/mg (pH 8.6, 37°C, purified recombinant enzyme, substrate dichloromethane) [Li 2014]; 0.084 µmol/min/mg (pH 8.6, 37°C, purified recombinant enzyme, substrate 1-chlorodecane) [Li 2014]; 0.28 µmol/min/mg (pH 8.6, 37°C, purified recombinant enzyme, substrate (bromomethyl)cyclohexane) [Li 2014]; 0.31 µmol/min/mg (pH 8.6, 37°C, purified recombinant enzyme, substrate 1,2-dichloropropane) [Li 2014]; 0.34 µmol/min/mg (pH 8.6, 37°C, purified recombinant enzyme, substrate 1,2,3-trichloropropane) [Li 2014]; 0.702 µmol/min/mg (pH 8.6, 37°C, purified recombinant enzyme, substrate 1,2-dichloroethane) [Li 2014]; 0.76 µmol/min/mg (pH 8.6, 37°C, purified recombinant enzyme, substrate 1-chlorohexane) [Li 2014]; 0.862 µmol/min/mg (pH 8.6, 37°C, purified recombinant enzyme, substrate 1-bromohexane) [Li 2014]; 0.864 µmol/min/mg (pH 8.6, 37°C, purified recombinant enzyme, substrate 1,5-dichloropentane) [Li 2014]; 0.92 µmol/min/mg (pH 8.6, 37°C, purified recombinant enzyme, substrate 1-iodohexane) [Li 2014]; 1.11 µmol/min/mg (pH 8.6, 37°C, purified recombinant enzyme, substrate 1-chlorobutane) [Li 2014]; 1.48 µmol/min/mg (pH 8.6, 37°C, purified recombinant enzyme, substrate bromocyclohexane) [Li 2014]; 2.4 µmol/min/mg (pH 8.6, 37°C, purified recombinant enzyme, substrate 1,3-diiodopropane) [Li 2014]; 3.04 µmol/min/mg (pH 8.6, 37°C, purified recombinant enzyme, substrate 1-iodobutane) [Li 2014]; 3.54 µmol/min/mg (pH 8.6, 37°C, purified recombinant enzyme, substrate chlorocyclopentane) [Li 2014]; 3.63 µmol/min/mg (pH 8.6, 37°C, purified recombinant enzyme, substrate 1-chloro-2-(2-chloroethoxy)ethane) [Li 2014]; 3.88 µmol/min/mg (pH 8.6, 37°C, purified recombinant enzyme, substrate 1-iodopropane) [Li 2014]; 4.51 µmol/min/mg (pH 8.6, 37°C, purified recombinant enzyme, substrate 1-bromobutane) [Li 2014]; 5.33 µmol/min/mg (pH 8.6, 37°C, purified recombinant enzyme, substrate 1,3-dichloropropane) [Li 2014]; 7.48 µmol/min/mg (pH 8.6, 37°C, purified recombinant enzyme, substrate 1,2-dibromopropane) [Li 2014]; 8.14 µmol/min/mg (pH 8.6, 37°C, purified recombinant enzyme, substrate 1,2-dibromo-3-chloropropane) [Li 2014]; 8.3 µmol/min/mg (pH 8.6, 37°C, purified recombinant enzyme, substrate 2-bromo-1-chloropropane) [Li 2014]
Specific activity in Alcanivorax dieselolei: 9.92 µmol/min/mg (pH 8.6, 37°C, purified recombinant enzyme, substrate 1-bromo-3-chloropropane) [Li 2014]; 10.3 µmol/min/mg (pH 8.6, 37°C, purified recombinant enzyme, substrate 1,3-dibromopropane) [Li 2014]; 11.53 µmol/min/mg (pH 8.6, 37°C, purified recombinant enzyme, substrate 1-bromo-2-chloroethane) [Li 2014]; 12.66 µmol/min/mg (pH 8.6, 37°C, purified recombinant enzyme, substrate 1-chlorooctane) [Li 2014]; 13.54 µmol/min/mg (pH 8.6, 37°C, purified recombinant enzyme, substrate 1,3-dichloropropene) [Li 2014]; 14.05 µmol/min/mg (pH 8.6, 37°C, purified recombinant enzyme, substrate 2,3-dichloroprop-1-ene) [Li 2014]; 14.16 µmol/min/mg (pH 8.6, 37°C, purified recombinant enzyme, substrate 1,2-dibromoethane) [Li 2014]; 14.44 µmol/min/mg (pH 8.6, 37°C, purified recombinant enzyme, substrate 4-bromobutyronitrile) [Li 2014]; 15.13 µmol/min/mg (pH 8.6, 37°C, purified recombinant enzyme, substrate 1,2,3-tribromopropane) [Li 2014]; 24.05 µmol/min/mg (pH 8.6, 37°C, purified recombinant enzyme, substrate 3-chloro-2-methylprop-1-ene) [Li 2014]; 26.48 µmol/min/mg (pH 8.6, 37°C, purified recombinant enzyme, substrate 1,2,3-trichloropropene) [Li 2014]
Function in Alcanivorax dieselolei: evolution (the enzyme belongs to the alpha/beta-hydrolase superfamily, subgroup II of HLDs) [Nagata 2015]; evolution (enzyme DadB likely belongs to the HLD-II subfamily, closely related with LinB and DmbA, while DadA appears to be relatively independent from the HLD-II subfamily. This pentad includes the nucleophile residue D108, the basic residue H271, the acid catalytic residue E132, and the halide-binding residues N37 and W109. DadB possesses a large main tunnel opening, but it prefers small substrates) [Li 2014]; DadB has an open active cavity with a large access tunnel, which is supposed important for larger molecules as opposed to C2-C3 substrates, homology modeling, residue I247 plays an important role in substrate selection. Homology modeling and structural analysis, overview. Enzyme DadB is composed of a core domain and a cap domain, identical catalytic pentad of HLD-II subfamily [Li 2014]
Subunits in Alcanivorax dieselolei: DadB aggregates fast in the buffers with pH below pH 7.0, while keeps stable in monomer form when pH is above pH 7.5 [Li 2014]
pH optimum in Alcanivorax dieselolei: 5.5-6 (peak 1, first optimum) [Li 2014]; 8-9 (peak 2, second optimum) [Li 2014]
pH range in Alcanivorax dieselolei: 5-10 (activity range) [Li 2014]
Temperature optimum in Alcanivorax dieselolei: 50 °C [Li 2014]
Temperature range in Alcanivorax dieselolei: 20-50 °C (the enzyme activity increases gradually from 20°C to 50°C and decreases above 50°C, with the temperature optimum being 50°C, inactive at 60°C) [Li 2014]
Cloning in Alcanivorax dieselolei: phylogenetic analysis and tree [Nagata 2015]; gene dadB, phylogenetic analysis [Li 2014]
Application in Alcanivorax dieselolei: environmental protection (enzyme DadB and its host, Alcanivorax dieselolei strain B-5, are of potential use for biocatalysis and bioremediation applications) [Li 2014]; synthesis (enzyme DadB and its host, Alcanivorax dieselolei strain B-5, are of potential use for biocatalysis and bioremediation applications) [Li 2014]
Names used in Alcanivorax dieselolei: DadB [Nagata 2015, Li 2014]; HLD [Nagata 2015, Li 2014]

Protein in Agrobacterium tumefaciens: dhaA (Q8U671) [Chovancova 2007]; E2RV69 (gene datA) [Hasan 2011, Nagata 2015, Hasan 2013]; gene datA [Koudelakova 2011]; E2RV69 [Guan 2014]
Reaction and mechanism in Agrobacterium tumefaciens: 1-haloalkane + H2O = a primary alcohol + halide (structural basis for its reaction mechanism) [Guan 2014]
Natural substrates and products in Agrobacterium tumefaciens: 1-haloalkane + H2O -> a primary alcohol + halide (subfamily HLD-II, substrates larger, beta-substituted) [Chovancova 2007]; enzyme DatA hydrolyzes brominated and iodinated compounds, leading to the generation of the corresponding alcohol, a halide ion, and a proton [Guan 2014]
Substrates and products in Agrobacterium tumefaciens: 1,3-dibromopropane + H2O -> 3-bromo-1-propanol + bromide [Hasan 2011]; 1,3-dichloropropane + H2O -> 3-chloropropan-1-ol + chloride [Hasan 2011]; 1,3-diiodopropane + H2O -> 3-iodo-1-propanol + iodide [Hasan 2011]; 1-bromohexane + H2O -> n-hexanol + bromide [Hasan 2011]; 1-chlorohexane + H2O -> n-hexanol + chloride [Hasan 2011]; 1-iodohexane + H2O -> n-hexanol + iodide [Hasan 2011]; 2-bromobutane + H2O -> 2-butanol + bromide [Hasan 2011]; 2-bromohexane + H2O -> 2-hexanol + bromide [Hasan 2011]; 2-bromopentane + H2O -> 2-pentanol + bromide [Hasan 2011]; DatA shows excellent enantioselectivity toward racemic mixtures of chiral brominated alkanes and esters, racemic beta-bromoalkanes and alpha-bromoesters, overview. No activity with methyl and ethyl 2-bromobutyrate [Hasan 2011]; 1-chlorobutane + H2O -> 1-butanol + chloride [Koudelakova 2011]; 1-iodobutane + H2O -> 1-butanol + iodide [Koudelakova 2011]; substrate specificity, overview [Koudelakova 2011]; 1,3-dibromopropane + H2O -> 3-bromopropanol + bromide [Guan 2014, Hasan 2013]; 1,2,3-tribromopropane + H2O -> 2,3-dibromopropanol + bromide (high activity) [Hasan 2013]; 1,2-dibromo-3-chloropropane + H2O -> 2-bromo-3-chloropropanol + bromide (high activity) [Hasan 2013]; 1,2-dibromoethane + H2O -> 2-bromoethanol + bromide (high activity) [Hasan 2013]; 1,2-dibromopropane + H2O -> 2-bromopropanol + bromide (high activity) [Hasan 2013]; 1,3-dichloropropane + H2O -> 3-chloropropanol + chloride [Hasan 2013]; 1,3-diiodopropane + H2O -> 3-iodopropanol + iodide [Hasan 2013]; 1,5-dichloropentane + H2O -> 5-chloropentanol + chloride [Hasan 2013]; 1-bromo-2-chloroethane + H2O -> 2-chloroethanol + bromide (high activity) [Hasan 2013]; 1-bromobutane + H2O -> butanol + bromide [Hasan 2013]; 1-bromohexane + H2O -> 1-hexanol + bromide [Hasan 2013]; 1-chlorohexane + H2O -> 1-hexanol + chloride [Hasan 2013]; 1-iodobutane + H2O -> butanol + iodide [Hasan 2013]; 1-iodopropane + H2O -> propanol + iodide [Hasan 2013]; 2-iodobutane + H2O -> 2-butanol + iodide [Hasan 2013]; 3-chloro-2-methylpropene + H2O -> ? (high activity) [Hasan 2013]; 4-bromobutyronitrile + H2O -> ? (high activity) [Hasan 2013]; bis(2-chloroethyl)ether + H2O -> ? (high activity) [Hasan 2013]; substrate specificity, substrate docking and molecular modelling, overview. No activity with 2,3-dichloropropene, chlorocyclohexane, 1,2,3-trichloropropane, 1,2-dichloropropane, and 1,2-dichloroethane [Hasan 2013]
Inhibitors (-) in Agrobacterium tumefaciens: N-cyclohexyl-2-aminoethanesulfonic acid (CHES, competitive inhibition, CHES binds to the active site of DatA, the sulfate moiety of CHES is bound by Asn43, and the other parts are bound by Asp108 and His274 of the catalytic triad) [Guan 2014]
KM in Agrobacterium tumefaciens: DatA shows substrate-dependent and cooperative kinetics [Hasan 2011]; 0.07 mM for 1-Chlorohexane (pH 8.6, 37°C, DatA) [Hasan 2011]; 0.14 mM for 1-bromohexane (pH 8.6, 37°C, DatA) [Hasan 2011]; 0.2 mM for 1,3-diiodopropane (pH 8.6, 37°C, DatA) [Hasan 2011]; 0.63 mM for 1-iodohexane (pH 8.6, 37°C, DatA) [Hasan 2011]; 2.15 mM for 1,3-dibromopropane (pH 8.6, 37°C, DatA) [Hasan 2011]; 4 mM for 1,3-Dichloropropane (pH 8.6, 37°C, DatA) [Hasan 2011]; pre-steady-state and steady-state kinetics, both the wild-type and the mutant yield hyperbolic kinetic profiles for their reactions with 1,3-dibromopropane and 1-bromohexane, suggesting classical Michaelis-Menten kinetics. The sigmoidal profiles obtained in experiments using 1,3-diiodopropane, 1-chlorohexane and 1-bromobutane indicate that these substrates are hydrolyzed via a cooperative Hill mechanism, KM values for the mutant are lower than for the wild-type enzyme. Substrate binding and the cleavage of the carbon-halogen bond are fast steps, and that hydrolysis of the alkyl-enzyme intermediate is the rate-determining step in the conversion of 1-bromobutane by both enzymes [Hasan 2013]; 0.03 mM for 1-bromohexane (recombinant mutant Y109W, pH 8.6, 37°C) [Hasan 2013]; 0.06 mM for 1-Chlorohexane (recombinant mutant Y109W, pH 8.6, 37°C) [Hasan 2013]; 0.07 mM for 1-Chlorohexane (recombinant wild-type enzyme, pH 8.6, 37°C) [Hasan 2013]; 0.14 mM for 1-bromohexane (recombinant wild-type enzyme, pH 8.6, 37°C) [Hasan 2013]; 0.16 mM for 1,3-diiodopropane (recombinant mutant Y109W, pH 8.6, 37°C) [Hasan 2013]; 0.18 mM for 1-bromobutane (recombinant mutant Y109W, pH 8.6, 37°C) [Hasan 2013]; 0.2 mM for 1,3-diiodopropane (recombinant wild-type enzyme, pH 8.6, 37°C) [Hasan 2013]; 0.53 mM for 1-bromobutane (recombinant wild-type enzyme, pH 8.6, 37°C) [Hasan 2013]; 0.82 mM for 1,3-dibromopropane (recombinant mutant Y109W, pH 8.6, 37°C) [Hasan 2013]; 2.2 mM for 1,3-dibromopropane (recombinant wild-type enzyme, pH 8.6, 37°C) [Hasan 2013]; 4 mM for 1,3-Dichloropropane (above, recombinant wild-type enzyme and mutant Y109W, pH 8.6, 37°C) [Hasan 2013]
kcat in Agrobacterium tumefaciens: 0.008 s-1 for 1,3-Dichloropropane (pH 8.6, 37°C, DatA) [Hasan 2011]; 0.039 s-1 for 1-Chlorohexane (pH 8.6, 37°C, DatA) [Hasan 2011]; 0.26 s-1 for 1-iodohexane (pH 8.6, 37°C, DatA) [Hasan 2011]; 1.2 s-1 for 1,3-diiodopropane (pH 8.6, 37°C, DatA) [Hasan 2011]; 1.47 s-1 for 1,3-dibromopropane (pH 8.6, 37°C, DatA) [Hasan 2011]; 1.7 s-1 for 1-bromohexane (pH 8.6, 37°C, DatA) [Hasan 2011]; 0.01 s-1 for 1,3-Dichloropropane (below, recombinant wild-type enzyme, pH 8.6, 37°C) [Hasan 2013]; 0.012 s-1 for 1,3-Dichloropropane (below, recombinant mutant Y109W, pH 8.6, 37°C) [Hasan 2013]; 0.04 s-1 for 1-Chlorohexane (recombinant mutant Y109W, pH 8.6, 37°C) [Hasan 2013]; 0.07 s-1 for 1-Chlorohexane (recombinant wild-type enzyme, pH 8.6, 37°C) [Hasan 2013]; 0.46 s-1 for 1-bromohexane (recombinant mutant Y109W, pH 8.6, 37°C) [Hasan 2013]; 0.71 s-1 for 1-bromobutane (recombinant mutant Y109W, pH 8.6, 37°C) [Hasan 2013]; 0.72 s-1 for 1,3-diiodopropane (recombinant mutant Y109W, pH 8.6, 37°C) [Hasan 2013]; 1.2 s-1 for 1,3-diiodopropane (recombinant wild-type enzyme, pH 8.6, 37°C) [Hasan 2013]; 1.3 s-1 for 1,3-dibromopropane (recombinant mutant Y109W, pH 8.6, 37°C) [Hasan 2013]; 1.5 s-1 for 1,3-dibromopropane (recombinant wild-type enzyme, pH 8.6, 37°C) [Hasan 2013]; 1.5 s-1 for 1-bromobutane (recombinant wild-type enzyme, pH 8.6, 37°C) [Hasan 2013]; 1.7 s-1 for 1-bromohexane (recombinant wild-type enzyme, pH 8.6, 37°C) [Hasan 2013]
kcat/KM in Agrobacterium tumefaciens: 0.002 mM-1 s-1 for 1,3-Dichloropropane (pH 8.6, 37°C, DatA) [Hasan 2011]; 0.42 mM-1 s-1 for 1-iodohexane (pH 8.6, 37°C, DatA) [Hasan 2011]; 0.58 mM-1 s-1 for 1-Chlorohexane (pH 8.6, 37°C, DatA) [Hasan 2011]; 0.69 mM-1 s-1 for 1,3-dibromopropane (pH 8.6, 37°C, DatA) [Hasan 2011]; 6 mM-1 s-1 for 1,3-diiodopropane (pH 8.6, 37°C, DatA) [Hasan 2011]; 12.2 mM-1 s-1 for 1-bromohexane (pH 8.6, 37°C, DatA) [Hasan 2011]
Function in Agrobacterium tumefaciens: DatA possesses a unique pair of halide-stabilizing residues, Asn-Tyr, not reported in other known haloalkane dehalogenases [Hasan 2011]; evolution (comparison and classification of the substrate specificities of nine members of the HLD family, functional classification compared with one derived on the basis of the enzymes' evolutionary relationships, overview) [Koudelakova 2011]; evolution (haloalkane dehalogenase DatA from Agrobacterium tumefaciens strain C58 belongs to the HLD-II subfamily. Enzyme DatA possesses a unique Asn-Tyr pair instead of the Asn-Trp pair conserved among the subfamily members, which keeps the released halide ion stable) [Guan 2014]; docking models of enzyme DatA complexed with 1,3-dibromopropane and 2-bromohexane, the docking pose shows the highest score for each enantiomer of 2-bromohexane, only the (R)-form of 2-bromohexane can be in a near-attack conformation for the SN2 reaction. Location of the active site, and overall structure of the wild-type DatA, overview [Guan 2014]; evolution (the enzyme belongs to the alpha/beta-hydrolase superfamily, subgroup II of HLDs) [Nagata 2015]; evolution (the enzyme possesses a unique halide-stabilizing tyrosine residue, Y109, in place of the conventional tryptophan. Enzyme DatA is unique in stabilizing its substrate in the active site using only a single hydrogen bond, which is a distinct paradigm in catalysis by this enzyme family) [Hasan 2013]
Variants in Agrobacterium tumefaciens: Y109W (site-directed mutagenesis, crystal structure determination) [Guan 2014]; Y109W (site-directed mutagenesis, mutant DatA01) [Nagata 2015]; Y109W (site-directed mutagenesis, structure and catalytic properties by spectroscopy and pre-steady-state kinetic experiments, quantum mechanical and molecular dynamics calculations. The mutation affects the substrate specificity of the enzyme and reduced its KM for selected halogenated substrates by a factor of 2-4, without impacting the rate-determining hydrolytic step) [Hasan 2013]
Subunits in Agrobacterium tumefaciens: dimer [Hasan 2011]
pH optimum in Agrobacterium tumefaciens: 8.2-8.6 (assay at) [Hasan 2011]; 8.6 (assay at) [Koudelakova 2011, Hasan 2013]; 8 (assay at) [Guan 2014]
Temperature optimum in Agrobacterium tumefaciens: 22-37 °C (assay at room temperature or 37°C) [Hasan 2011]; 37 °C (assay at) [Koudelakova 2011, Guan 2014, Hasan 2013]
Thermal stability in Agrobacterium tumefaciens: 95 °C (purified recombinant enzyme, 5 min, inactivation) [Guan 2014]
Crystal structure in Agrobacterium tumefaciens: purified wild-type and mutant Y109W enzymes, sitting drop vapor diffusion method, mixing of 10 mg/mL protein in 10 mM Tris-HCl, pH 8.0, and 1 mM DTT with an equal volume of reservoir solution containing 0.1 M CHES, pH 8.6, 1.0 M potassium sodium tartrate, 0.2 M lithium sulfate, 0.01 M barium chloride, 20°C X-ray diffraction structure determination and analysis at 1.70 A and 1.95 A resolution, respectively, molecular replacement method using the crystal structure of Rv2579 from Mycobacterium tuberculosis, PDB ID 2qvb [Guan 2014]; crystal structure determination and analysis, PDB ID 3WI7 for the wild-type and PDB ID 3WIB for the mutant enzyme [Nagata 2015]
Cloning in Agrobacterium tumefaciens: gene datA, DNA and amnino acid sequence determination and analysis [Hasan 2011]; gene datA, phylogenetic analysis [Koudelakova 2011]; recombinant overexpression of wild-tye and mutant enzymes in Escherichia coli strain Rosetta (DE3) [Guan 2014]; phylogenetic analysis and tree [Nagata 2015]
Purification in Agrobacterium tumefaciens: recombinant wild-tye and mutant enzymes from Escherichia coli strain Rosetta (DE3) [Guan 2014]
Names used in Agrobacterium tumefaciens: DatA (phylogenetic analysis, subfamily HLD-II) [Chovancova 2007]; haloalkane dehalogenase [Chovancova 2007]; DatA [Hasan 2011, Koudelakova 2011, Guan 2014, Nagata 2015, Hasan 2013]; HLD [Hasan 2011, Koudelakova 2011, Guan 2014, Nagata 2015]

References:
[Damborsky 1999] Damborsky, J.; Koca, J. Analysis of the reaction mechnism and substrate specificity of haloalkane dehalogenases by sequential and structural comparisons (1999), Protein Eng., 12, 989-998.
[Bosma 2003] Bosma, T.; Pikkemaat, M.G.; Kingma, J.; Dijk, J.; Janssen, D.B. Steady-state and pre-steady-state kinetic analysis of halopropane conversion by a Rhodococcus haloalkane dehalogenase (2003), Biochemistry, 42, 8047-8053.
[Dravis 2001] Dravis, B.C.; Swanson, P.E.; Russell, A.J. Haloalkane hydrolysis with an immobilized haloalkane dehalogenase (2001), Biotechnol. Bioeng., 75, 416-423.
[Chovancova 2007] Chovancova, E.; Kosinski, J.; Bujnicki, J.M.; Damborsky, J. Phylogenetic analysis of haloalkane dehalogenases (2007), Proteins, 67, 305-316.
[Stsiapanava 2008] Stsiapanava, A.; Koudelakova, T.; Lapkouski, M.; Pavlova, M.; Damborsky, J.; Smatanova, I.K. Crystals of DhaA mutants from Rhodococcus rhodochrous NCIMB 13064 diffracted to ultrahigh resolution: crystallization and preliminary diffraction analysis (2008), Acta Crystallogr. Sect. F, 64, 137-140.
[Jesenska 2009] Jesenska, A.; Sykora, J.; Olzynska, A.; Brezovsky, J.; Zdrahal, Z.; Damborsky, J.; Hof, M. Nanosecond time-dependent Stokes shift at the tunnel mouth of haloalkane dehalogenases (2009), J. Am. Chem. Soc., 131, 494-501.
[Hasan 2011] Hasan, K.; Fortova, A.; Koudelakova, T.; Chaloupkova, R.; Ishitsuka, M.; Nagata, Y.; Damborsky, J.; Prokop, Z. Biochemical characteristics of the novel haloalkane dehalogenase DatA, isolated from the plant pathogen Agrobacterium tumefaciens C58 (2011), Appl. Environ. Microbiol., 77, 1881-1884.
[Koudelakova 2011] Koudelakova, T.; Chovancova, E.; Brezovsky, J.; Monincova, M.; Fortova, A.; Jarkovsky, J.; Damborsky, J. Substrate specificity of haloalkane dehalogenases (2011), Biochem. J., 435, 345-354.
[van Leeuwen 2012] van Leeuwen, J.G.; Wijma, H.J.; Floor, R.J.; van der Laan, J.M.; Janssen, D.B. Directed evolution strategies for enantiocomplementary haloalkane dehalogenases: from chemical waste to enantiopure building blocks (2012), ChemBioChem, 13, 137-148.
[Westerbeek 2012] Westerbeek, A.; van Leeuwen, J.; Szymanski, W.; Feringa, B.; Janssen, D. Haloalkane dehalogenase catalysed desymmetrisation and tandem kinetic resolution for the preparation of chiral haloalcohols (2012), Tetrahedron, 68, 7645-7650.
[Guan 2014] Guan, L.; Yabuki, H.; Okai, M.; Ohtsuka, J.; Tanokura, M. Crystal structure of the novel haloalkane dehalogenase DatA from Agrobacterium tumefaciens C58 reveals a special halide-stabilizing pair and enantioselectivity mechanism (2014), Appl. Microbiol. Biotechnol., 98, 8573-8582.
[Fibinger 2015] Fibinger, M.P.; Davids, T.; Boettcher, D.; Bornscheuer, U.T. A selection assay for haloalkane dehalogenase activity based on toxic substrates (2015), Appl. Microbiol. Biotechnol., 99, 8955-8962.
[Nagata 2015] Nagata, Y.; Ohtsubo, Y.; Tsuda, M. Properties and biotechnological applications of natural and engineered haloalkane dehalogenases (2015), Appl. Microbiol. Biotechnol., 99, 9865-9881.
[Koudelakova 2013] Koudelakova, T.; Bidmanova, S.; Dvorak, P.; Pavelka, A.; Chaloupkova, R.; Prokop, Z.; Damborsky, J. Haloalkane dehalogenases: biotechnological applications (2013), Biotechnol. J., 8, 32-45.
[Hasan 2013] Hasan, K.; Gora, A.; Brezovsky, J.; Chaloupkova, R.; Moskalikova, H.; Fortova, A.; Nagata, Y.; Damborsky, J.; Prokop, Z. The effect of a unique halide-stabilizing residue on the catalytic properties of haloalkane dehalogenase DatA from Agrobacterium tumefaciens C58 (2013), FEBS J., 280, 3149-3159.
[Li 2014] Li, A.; Shao, Z. Biochemical characterization of a haloalkane dehalogenase DadB from Alcanivorax dieselolei B-5 (2014), PLoS ONE, 9, e89144.
[Ang 2018] Ang, T.F.; Salleh, A.B.; Normi, Y.M.; Leow, T.C. In silico design of potentially functional artificial metallo-haloalkane dehalogenase containing catalytic zinc (2018), 3 Biotech, 8, 314 .
[Wang 2019] Wang, F.; Song, T.; Jiang, H.; Pei, C.; Huang, Q.; Xi, H. Bacillus subtilis spore surface display of haloalkane dehalogenase DhaA (2019), Curr. Microbiol., 76, 1161-1167 .
[Zheng 2019] Zheng, H.; Yu, W.L.; Guo, X.; Zhao, Y.Z.; Cui, Y.; Hu, T.; Zhong, J.Y. An effective immobilized haloalkane dehalogenase DhaA from Rhodococcus rhodochrous by adsorption, crosslink and PEGylation on meso-cellular foam (2019), Int. J. Biol. Macromol., 125, 1016-1023 .
[Zhao 2017] Zhao, Y.Z.; Yu, W.L.; Zheng, H.; Guo, X.; Guo, N.; Hu, T.; Zhong, J.Y. PEGylation with the thiosuccinimido butylamine linker significantly increases the stability of haloalkane dehalogenase DhaA (2017), J. Biotechnol., 254, 25-33 .
[Marques 2017] Marques, S.M.; Dunajova, Z.; Prokop, Z.; Chaloupkova, R.; Brezovsky, J.; Damborsky, J. Catalytic cycle of haloalkane dehalogenases toward unnatural substrates explored by computational modeling (2017), J. Chem. Inf. Model., 57, 1970-1989 .